MNXR171255: ATP:L-serine 3-phosphotransferase

Reaction: O-phospho-L-serine + H(+) + ADP = ATP + L-serine
Mass and charge balanced.
Compounds:
- O-phospho-L-serine (MNXM1094062; chebi:57524), C3H6NO6P, charge -2, SMILES [NH3+][C@@H](COP(=O)([O-])[O-])C(=O)[O-]
- H(+) (MNXM1; mnx:PROTON), H, charge 1, SMILES [H+]
- ADP (MNXM40333; chebi:456216), C10H12N5O10P2, charge -3, SMILES NC1=NC=NC2=C1N=CN2[C@@H]1O[C@H](COP(=O)([O-])OP(=O)([O-])[O-])[C@@H](O)[C@H]1O
- ATP (MNXM3; chebi:30616), C10H12N5O13P3, charge -4, SMILES NC1=NC=NC2=C1N=CN2[C@@H]1O[C@H](COP(=O)([O-])OP(=O)([O-])OP(=O)([O-])[O-])[C@@H](O)[C@H]1O
- L-serine (MNXM737787; chebi:33384), C3H7NO3, charge 0, SMILES [NH3+][C@@H](CO)C(=O)[O-]
EC numbers: 2.7.1.225 (L-serine kinase (ATP)); 2.7.1.bm

The same reaction in each source database:
- KEGG R12344 (ATP:L-serine 3-phosphotransferase): ATP + L-Serine <=> ADP + O-Phospho-L-serine
- MetaCyc RXN-19819: L-serine + ATP => O-phospho-L-serine + ADP + H+
- Rhea 59112: L-serine + ATP = O-phospho-L-serine + ADP + H(+)
- ModelSEED rxn43399: ATP + L-Serine = ADP + H+ + phosphoserine
